MNXR192877: reaction in the MetaNetX namespace

Reaction: malonyl-CoA (MNXM1106093) + a holo [ClbI polyketide synthase] (MNXM1134226) + myristoyl-D-asparaginyl-butan-2-aminyl-malonyl-1-aminocyclopropane-1-carboxyl-[ClbH non-ribosomal peptide synthase] (MNXM1134257) + H(+) (MNXM1) = myristoyl-D-asparaginyl-butan-2-aminyl-malonyl-1-aminocyclopropane-1-carboxyl-acetyl-[ClbI polyketide synthase] (MNXM1134030) + a holo [ClbH non-ribosomal peptide synthase] (MNXM1134225) + CO2 (MNXM13) + CoA (MNXM727276)
Mass and charge balanced.

The same reaction in each source database:
- MetaCyc RXN-21116: myristoyl-D-asparaginyl-butan-2-aminyl-malonyl-1-aminocyclopropane-1-carboxyl-[ClbH non-ribosomal peptide synthase] + malonyl-CoA + a holo [ClbI polyketide synthase] + H+ => myristoyl-D-asparaginyl-butan-2-aminyl-malonyl-1-aminocyclopropane-1-carboxyl-acetyl-[ClbI polyketide synthase] + a holo [ClbH non-ribosomal peptide synthase] + CO2 + coenzyme A
